Reaction: H2O + Ethanolamine phosphate <-> Phosphate + Ethanolamine (SABIO-RK)
Pathways: Glycerophospholipid metabolism
KEGG Reaction: R06870
MetaNetX Reaction: MNXR97976
Rhea Reaction: 16092
MetaCyc Reaction: RXN-7948

Homo sapiens: alkaline phosphatase (EC 3.1.3.1). Source: Partial purification and some properties of human liver alkaline phosphatase (PMID 945751).
  - H2O + Ethanolamine phosphate => Phosphate + Ethanolamine; tissue liver; pH 10, 37 °C; Km(Ethanolamine phosphate) 0.00085 M, specific enz. activity 0.00017 mol s^-1 g^-1
  - H2O + Ethanolamine phosphate => Ethanolamine + Phosphate; tissue liver; pH 8.5, 37 °C; Km(Ethanolamine phosphate) 2.25e-05 M, specific enz. activity 0.0001183 mol s^-1 g^-1
Homo sapiens: alkaline phosphatase (EC 3.1.3.1), ALPI (P09923). Source: Partial purification of human intestinal alkaline phosphatase with affinity chromotography. Some properties and interaction of concanavalin A with alkaline phosphatase (PMID 823966).
  - Ethanolamine phosphate + H2O => Ethanolamine + Phosphate; tissue intestine; pH 8.5, 37 °C; Km(Ethanolamine phosphate) 3.01e-05 M, Vmax 1.383e-05 mol s^-1 g^-1
  - H2O + Ethanolamine phosphate => Ethanolamine + Phosphate; tissue intestine; pH 10, 37 °C; Vmax 2.217e-05 mol s^-1 g^-1, Km(Ethanolamine phosphate) 0.0009 M